Organism: Homo sapiens
Type: enzyme
EC: 3.1.1.1
Location: Endoplasmic reticulum lumen
General function: Lipid transport and metabolism
Specific function: Involved in the detoxification of xenobiotics and in the activation of ester and amide prodrugs. Shows low catalytic efficiency for hydrolysis of CPT-11 (7-ethyl-10-[4-(1-piperidino)-1-piperidino]-carbonyloxycamptothecin), a prodrug for camptothecin used in cancer therapeutics.
Domains: COesterase (PF00135)

Reactions
A carboxylic ester + Water = an alcohol + a carboxylate (experimental data)

Associated metabolites
Tridecanoic acid; Myristic acid; Palmitic acid; Heptadecanoyl CoA; Stearic acid; Arachidonic acid; Arachidic acid; Heptadecanoic acid; Pentadecanoic acid; Water

Gene Ontology
Cellular component: endoplasmic reticulum lumen
Molecular function: carboxylesterase activity; retinyl-palmitate esterase activity; methyl indole-3-acetate esterase activity; methyl jasmonate esterase activity; methyl salicylate esterase activity

References
PMID 19159218, PMID 15489334, PMID 12975309, PMID 15100172, PMID 14581373, PMID 15687373

Protein: Carboxylesterase 3 (gene CES3, UniProt Q6UWW8, HMDBP11011, locus 16q22.1); also called Liver carboxylesterase 31 homolog